Pathway: tRNA-queuosine biosynthesis
Organism: Pectobacterium atrosepticum (strain SCRI 1043 / ATCC BAA-672) (Erwinia carotovora subsp. atroseptica)

Class: tRNA modification

Member: S-adenosylmethionine:tRNA ribosyltransferase-isomerase, gene queA (ECA1119), UniProt Q6D856, EC 2.4.99.17
  7-aminomethyl-7-carbaguanosine(34) in tRNA + S-adenosyl-L-methionine = epoxyqueuosine(34) in tRNA + adenine + L-methionine + 2 H(+) [RHEA:32155]
  Location: Cytoplasm
  Function: Transfers and isomerizes the ribose moiety from AdoMet to the 7-aminomethyl group of 7-deazaguanine (preQ1-tRNA) to give epoxyqueuosine (oQ-tRNA).
  Evidence for the pathway: by sequence model
Member: NADPH-dependent 7-cyano-7-deazaguanine reductase, gene queF (ECA1020), UniProt Q6D8F4, EC 1.7.1.13
  7-aminomethyl-7-carbaguanine + 2 NADP(+) = 7-cyano-7-carbaguanine + 2 NADPH + 3 H(+) [RHEA:13409]
  Location: Cytoplasm
  Function: Catalyzes the NADPH-dependent reduction of 7-cyano-7-deazaguanine (preQ0) to 7-aminomethyl-7-deazaguanine (preQ1).
  Evidence for the pathway: by sequence model
Member: Queuine tRNA-ribosyltransferase, gene tgt (ECA1120), UniProt Q6D855, EC 2.4.2.29
  7-aminomethyl-7-carbaguanine + guanosine(34) in tRNA = 7-aminomethyl-7-carbaguanosine(34) in tRNA + guanine [RHEA:24104]
  Cofactors: Zn(2+)
  Function: Catalyzes the base-exchange of a guanine (G) residue with the queuine precursor 7-aminomethyl-7-deazaguanine (PreQ1) at position 34 (anticodon wobble position) in tRNAs with GU(N) anticodons (tRNA-Asp, -Asn, -His and -Tyr). Catalysis occurs through a double-displacement mechanism. The nucleophile active site attacks the C1' of nucleotide 34 to detach the guanine base from the RNA, forming a covalent enzyme-RNA intermediate. The proton acceptor active site deprotonates the incoming PreQ1, allowing a nucleophilic attack on the C1' of the ribose to form the product. After dissociation, two additional enzymatic reactions on the tRNA convert PreQ1 to queuine (Q), resulting in the hypermodified nucleoside queuosine (7-(((4,5-cis-dihydroxy-2-cyclopenten-1-yl)amino)methyl)-7-deazaguanosine).
  Evidence for the pathway: by sequence model
